gold cyanide
Mus musculus, Comparative Toxicogenomics Database, MeSH C043041

Effects on cell and tissue processes:
- gold cyanide results in decreased smoothened signaling pathway, in 3T3 Cells (PMID 31652400)
